Pathway figure: Intestinal microbiota and their metabolic contribution to type 2 diabetes and obesity
Paper: Intestinal microbiota and their metabolic contribution to type 2 diabetes and obesity. A. L. Cunningham, et al. J Diabetes Metab Disord. 2021 Dec;20(2):1855-1870. PMC8630233, F4
Possible Homo sapiens genes, matched automatically to the figure's text: GCG, GLP1R, ZGLP1, FGF19, BAS, GPBAR1, NR1H4

Caption: BA synthesis and signalling pathway. BAs are produced in perivenous hepatocytes primarily from the hydroxylation of cholesterol. Before being secreted for storage in the gallbladder, primary BAs are conjugated to glycine further enhancing their hydrophilicity. Entero-hepatic circulation enables 95% of BAs to be reabsorbed from the distal ileum, allowing time for the interaction of gut microbiota and primary BAs. Gut microbiota convert host-derived primary BAs into secondary BAs. Primary BAs bind to the FXR receptor, secondary BAs bind to the TGR5 receptor. FXR signaling can decrease gluconeogenesis, promote glycogen production and enhance the secretion of gut-derived hormones such as FGF-19. FGF-19 has the ability to regulate BA synthesis, lipid and glucose metabolism. TGR5 receptor activation results in GLP-1 secretion from intestinal L-cells. FXR signaling inhibits GLP-1. BA-TGR5 and BA-FXR receptor signaling stimulates insulin production from pancreatic β-cells
